Organism: Streptococcus pyogenes serotype M1

Sub-pathway: deamido-NAD(+) from nicotinate D-ribonucleotide
Step 1 of 1: Probable nicotinate-nucleotide adenylyltransferase, gene nadD (SPy_0308), UniProt Q9A1F2, EC 2.7.7.18
  nicotinate beta-D-ribonucleotide + ATP + H(+) = deamido-NAD(+) + diphosphate [RHEA:22860]
  Function: Catalyzes the reversible adenylation of nicotinate mononucleotide (NaMN) to nicotinic acid adenine dinucleotide (NaAD).
  Evidence for the pathway: by sequence model

Sub-pathway: NAD(+) from deamido-NAD(+) (ammonia route)
Step 1 of 1: NH(3)-dependent NAD(+) synthetase, gene nadE (SPy_1652), UniProt Q99YK9, EC 6.3.1.5
  deamido-NAD(+) + NH4(+) + ATP = AMP + diphosphate + NAD(+) + H(+) [RHEA:21188]
  Function: Catalyzes the ATP-dependent amidation of deamido-NAD to form NAD. Uses ammonia as a nitrogen source.
  Evidence for the pathway: by sequence model

Pathway: NAD(+) biosynthesis (cofactor biosynthesis) in Streptococcus pyogenes serotype M1.
